succinyl-CoA synthetase alpha subunit
KEGG ortholog K01902
Symbol: sucD
EC: 6.2.1.5

Reactions catalysed:
ATP + Succinate + CoA <=> ADP + Orthophosphate + Succinyl-CoA (R00405)
ATP + Itaconate + CoA <=> ADP + Orthophosphate + Itaconyl-CoA (R02404)

Pathways:
Citrate cycle (TCA cycle) (map00020)
Propanoate metabolism (map00640)
C5-Branched dibasic acid metabolism (map00660)
Carbon fixation pathways in prokaryotes (map00720)
Metabolic pathways (map01100)
Biosynthesis of secondary metabolites (map01110)
Microbial metabolism in diverse environments (map01120)
Carbon metabolism (map01200)

Modules:
Citrate cycle (TCA cycle, Krebs cycle) (M00009)
Citrate cycle, second carbon oxidation, 2-oxoglutarate => oxaloacetate (M00011)
Reductive citrate cycle (Arnon-Buchanan cycle) (M00173)
Dicarboxylate-hydroxybutyrate cycle (M00374)
Incomplete reductive citrate cycle, acetyl-CoA => oxoglutarate (M00620)

Functional classification:
Enzymes > 6. Ligases > 6.2  Forming carbon-sulfur bonds > 6.2.1  Acid-thiol ligases > 6.2.1.5  succinate---CoA ligase (ADP-forming)

Genes in model organisms:
Escherichia coli K-12 MG1655: sucD
Bacillus subtilis subsp. subtilis 168: sucD
Mycobacterium tuberculosis H37Rv: sucD
Pseudomonas aeruginosa PAO1: sucD
Synechocystis sp. PCC 6803: sucD

Cross-references:
COG: COG0074
GO: 0004775

References:
Kapatral V et al. Succinyl coenzyme A synthetase of Pseudomonas aeruginosa with a broad specificity for nucleoside triphosphate (NTP) synthesis modulates specificity for NTP synthesis by the 12-kilodalton form of nucleoside diphosphate kinase. J Bacteriol 182:1333-9 (2000) doi:10.1128/jb.182.5.1333-1339.2000
